Protein phosphatase 4 complex

Organism: Homo sapiens

Subunits
Serine/threonine-protein phosphatase 4 catalytic subunit (PPP4C, UniProt P60510), EC 3.1.3.16. Protein phosphatase that is involved in many processes such as microtubule organization at centrosomes, maturation of spliceosomal snRNPs, apoptosis, DNA repair, tumor necrosis factor (TNF)-alpha signaling, activation of c-Jun N-terminal kinase MAPK8, regulation of histone acetylation, DNA damage checkpoint signaling, NF-kappa-B activation and cell migration. The PPP4C-PPP4R1 PP4 complex may play a role in dephosphorylation and regulation of HDAC3. The PPP4C-PPP4R2-PPP4R3A PP4 complex specifically dephosphorylates H2AFX phosphorylated on Ser-140 (gamma-H2AFX) generated during DNA replication and required for DNA double strand break repair. Dephosphorylates NDEL1 at CDK1 phosphorylation sites and negatively regulates CDK1 activity in interphase (By similarity). In response to DNA damage, catalyzes RPA2 dephosphorylation, an essential step for DNA repair since it allows the efficient RPA2-mediated recruitment of RAD51 to chromatin.
Serine/threonine-protein phosphatase 4 regulatory subunit 2 (PPP4R2, UniProt Q9NY27). Regulatory subunit of serine/threonine-protein phosphatase 4 (PP4). May regulate the activity of PPP4C at centrosomal microtubule organizing centers. Its interaction with the SMN complex leads to enhance the temporal localization of snRNPs, suggesting a role of PPP4C in maturation of spliceosomal snRNPs. The PPP4C-PPP4R2-PPP4R3A PP4 complex specifically dephosphorylates H2AFX phosphorylated on 'Ser-140' (gamma-H2AFX) generated during DNA replication and required for DNA double strand break repair. Mediates RPA2 dephosphorylation by recruiting PPP4C to RPA2 in a DNA damage-dependent manner. RPA2 dephosphorylation is required for the efficient RPA2-mediated recruitment of RAD51 to chromatin following double strand breaks, an essential step for DNA repair.